Pathway figure: Metabolic pathways of growth and proliferation
Paper: Tumor suppressors and cell metabolism: a recipe for cancer growth. Russell G. Jones, et al. Genes Dev. 2009 Mar 1;23(5):537-548. PMC2763495, F1
Automatic matches of the figure's words to Homo sapiens gene names (unchecked): PTEN, MYC, LDHA, PDK1, CIT, EIF4E

Caption: Metabolic pathways of growth and proliferation. Growth factor-independent activation of the PI3K/Akt and c-Myc pathways drives changes in cellular metabolism to promote cancer cell growth and proliferation. PI3K/Akt and c-Myc facilitate increased rates of glucose uptake and glycolysis. Lactate dehydrogenase (LDH-A) maintains glycolytic flux by converting excess pyruvate to lactate and regenerating NAD+ in the process. Akt signaling promotes increased surface expression of the glucose transporter Glut1 and enhances the activity of glycolytic enzymes. Glucose (Glc) has multiple catabolic and biosynthetic fates, including glycolytic processing for production of ATP and pyruvate, processing through the pentose phosphate shunt to generate ribose 5-phosphate (Rib-5-P) and NADPH for nucleotide biosynthesis, or entry into the mitochondrion for biosynthesis or ATP generation by the TCA cycle and electron transport chain (ETC). Glucose-derived citrate (Cit) is exported to the cytosol and processed by ATP citrate lyase (ACL) to acetyl-CoA (Ac-CoA), which is channeled into lipid production. Glutamine (Gln) is deaminated to form glutamate, which can be processed further in the mitochondria by glutamate dehydrogenase (GDH) to generate α-ketoglutarate (αKG) and maintain TCA cycle function. Reactive oxygen species (ROS) are the result of mitochondrial OXPHOS. The TORC1 complex, which contains mTOR and its binding partner Raptor, regulates protein translation. mTOR coordinates surface expression of amino acid (AA) transporters, and promotes translation initiation by stimulating ribosomal S6 kinase activity and relieving 4E-BP-mediated inhibition of eIF4E. Amino acids stimulate mTOR activity through the activity of the Rag GTPases. PI3K/Akt signals activate mTOR primarily through inhibition of the TSC1–TSC2 complex, thus releasing inhibition of RhebGTP and activating mTOR. Bioenergetic signals antagonize the TORC1 complex through the LKB1–AMPK pathway. Known oncogenes are shown in green, tumor suppressors in red, and effectors with undefined roles in tumorigenesis are shown in blue.
